Fluo-3
KEGG compound C11369

Properties
Formula: C36H30Cl2N2O13
Exact mass: 768.1125
Mol weight: 769.535

Cross-references
CAS: 123632-39-3
PubChem: 13543
ChEBI: 5107
NIKKAJI: J356.375H
